Organism: Clostridium acetobutylicum (strain ATCC 824 / DSM 792 / JCM 1419 / IAM 19013 / LMG 5710 / NBRC 13948 / NRRL B-527 / VKM B-1787 / 2291 / W)

Sub-pathway: D-galactose 6-phosphate and beta-D-glucose from lactose 6-phosphate
Step 1 of 1: 6-phospho-beta-galactosidase, gene lacG (CA_C2963), UniProt Q97EZ2, EC 3.2.1.85
  a 6-phospho-beta-D-galactoside + H2O = D-galactose 6-phosphate + an alcohol [RHEA:24568]
  Evidence for the pathway: by sequence model

Pathway: lactose degradation (carbohydrate metabolism) in Clostridium acetobutylicum (strain ATCC 824 / DSM 792 / JCM 1419 / IAM 19013 / LMG 5710 / NBRC 13948 / NRRL B-527 / VKM B-1787 / 2291 / W).
